Pathway figure: Workflow for transforming ED patients with OUD into patients with OUD maintained on outpatient buprenorphine at one ED-clinic pair
Paper: Using structured analysis and design technique to characterize barriers and facilitators to outpatient care coordination after emergency department-initiated buprenorphine. Stephen G Henry, et al. J Subst Use Addict Treat. 2026 Oct;189(NA). PMC13270576, F2

Caption: Map showing the workflow necessary to transform ED patients with OUD presenting into patients with OUD maintained on outpatient buprenorphine at one ED-clinic pair in our study (ED #1 and Clinic B). A1–A5 denote the 5 common activities required for this transformation; patients move through these activities from left to right. Downward arrows indicate rules or constraints on an activity. Upward arrows indicate people or resources required for the activity. Nonshaded figures are patients moving along the expected clinical pathway; shaded figures are patients at risk of falling out of the pathway. Bup Rx: buprenorphine prescription; MAT: medication for addiction treatment; OUD: opioid use disorder; SUN: substance use navigator
